29 reactions in ModelSEED biochemistry, ordered through shared intermediates.

1. R06876 (rxn04685): 2 H+ + Tetrabromobisphenol A <=> HBr + Tribromobisphenol A. EC 1.97.1.-
2. R06877 (rxn04686): H+ + Tribromobisphenol A <=> HBr + Dibromobisphenol A. EC 1.97.1.-
3. R06878 (rxn04687): H+ + Dibromobisphenol A <=> HBr + Monobromobisphenol A. EC 1.97.1.-
4. R06879 (rxn04688): H+ + Monobromobisphenol A <=> HBr + Bisphenol A. EC 1.97.1.-
5. R06881 (rxn04690): Bisphenol A => BPAcatechol
6. R06882 (rxn04691): BPAcatechol <=> 2 H+ + BPAquinone
7. R06890 (rxn04699): NADPH + O2 + H+ + p-Ethylphenol => H2O + NADP + 1-(4'-Hydroxyphenyl)ethanol. EC 1.14.13.-
8. R06891 (rxn04700): NAD + 1-(4'-Hydroxyphenyl)ethanol <=> NADH + H+ + 4'-Hydroxyacetophenone. EC 1.1.1.-; dG'0 6.2 +/- 0.3 kcal/mol (eQuilibrator)
9. (4-hydroxyphenyl)ethan-1-one,NADPH:oxygen oxidoreductase (ester-forming) (rxn04701): NADPH + O2 + 4'-Hydroxyacetophenone => H2O + NADP + 4-Hydroxyphenylacetate. EC 1.14.13.84
10. aryl-ester hydrolase (rxn04702): H2O + 4-Hydroxyphenylacetate <=> Acetate + Quinol. EC 3.1.1.-, 3.1.1.2; dG'0 2.2 +/- 0.6 kcal/mol (eQuilibrator)
11. R09102 (rxn15967): Bis(4-hydroxyphenyl)methane => Bis(4-hydroxyphenyl)methanol. EC 1.14.-.-
12. R09103 (rxn15968): Bis(4-hydroxyphenyl)methanol => 2 H+ + 4,4'-Dihydroxybenzophenone. EC 1.1.-.-; dG'0 -7.4 +/- 0.5 kcal/mol (eQuilibrator)
13. R09104 (rxn15969): 4,4'-Dihydroxybenzophenone => 4-Hydroxyphenyl-4-hydroxybenzoate. EC 1.14.-.-
14. R09105 (rxn15970): H2O + 4-Hydroxyphenyl-4-hydroxybenzoate => H+ + 4-Hydroxybenzoate + Quinol. EC 3.1.1.-; dG'0 -11.8 +/- 0.8 kcal/mol (eQuilibrator)
15. 2,4'-dihydroxyacetophenone oxidoreductase (C-C-bond-cleaving) (rxn00968): O2 + Resacetophenone => Formate + 2 H+ + 4-Hydroxybenzoate. EC 1.13.11.41
16. R06880 (rxn04689): 4-Methyl-2,4-bis-(p-hydroxyphenyl)pent-1-ene => Bisphenol A
17. R06883 (rxn04692): NADH + O2 + H+ + Bisphenol A => H2O + NAD + 1,2-Bis(4-hydroxyphenyl)-2-propanol. EC 1.14.-.-
18. R06885 (rxn04694): 1,2-Bis(4-hydroxyphenyl)-2-propanol <=> H2O + 4,4'-Dihydroxy-alpha-methylstilbene. EC 4.2.1.-; dG'0 1.6 +/- 0.5 kcal/mol (eQuilibrator)
19. R06886 (rxn04695): O2 + 4,4'-Dihydroxy-alpha-methylstilbene => p-Hydroxybenzaldehyde + 4'-Hydroxyacetophenone. EC 1.3.-.-
20. (4-hydroxyphenyl)ethan-1-one,NADPH:oxygen oxidoreductase (ester-forming) (rxn39780): NADPH + O2 + H+ + 4'-Hydroxyacetophenone => H2O + NADP + 4-Hydroxyphenyl acetate
21. aryl-ester hydrolase (rxn39781): H2O + 4-Hydroxyphenyl acetate => Acetate + H+ + Quinol. dG'0 -13.5 +/- 0.8 kcal/mol (eQuilibrator)
22. R06884 (rxn04693): NADH + O2 + H+ + Bisphenol A => H2O + NAD + 2,2-Bis(4-hydroxyphenyl)-1-propanol. EC 1.14.13.-
23. R06887 (rxn04696): O2 + 2,2-Bis(4-hydroxyphenyl)-1-propanol => H2O + H+ + 2,2-Bis(4-hydroxyphenyl)-propanoic acid
24. R06888 (rxn04697): NADH + O2 + H+ + 2,2-Bis(4-hydroxyphenyl)-1-propanol => H2O + NAD + 2,3-Bis(4-hydroxyphenyl)-1,2-propanediol. EC 1.14.-.-
25. R06889 (rxn04698): O2 + 2,3-Bis(4-hydroxyphenyl)-1,2-propanediol => 3 H+ + 4-Hydroxybenzoate + Resacetophenone. EC 1.13.-.-
26. 2,4'-dihydroxyacetophenone oxidoreductase (C-C-bond-cleaving) (rxn39287): O2 + 4-Hydroxyphenacyl alcohol => Formate + 2 H+ + 4-Hydroxybenzoate. EC 1.13.11.41
27. unnamed reaction (rxn39777): 2 Bisphenol A => 4-Methyl-2,4-bis-(p-hydroxyphenyl)pent-1-ene
28. unnamed reaction (rxn39778): 2,2-Bis(4-hydroxyphenyl)-1-propanol => 2,2-Bis(4-hydroxyphenyl)-propanoic acid
29. unnamed reaction (rxn39779): 2,3-Bis(4-hydroxyphenyl)-1,2-propanediol => 4-Hydroxybenzoate + 4-Hydroxyphenacyl alcohol

These steps belong to the KEGG pathway Bisphenol degradation.